Vorinostat (part 1 of 10)
Homo sapiens, Comparative Toxicogenomics Database, MeSH D000077337

Vorinostat results in increased expression of mRNA:
- AAMDC, ABCB4, ABCD3, ABHD12, ABHD15, ACKR3, ACSL4, ADAM9, ADAMTS6, ADGRL2, ADGRV1, ADK, AGA, AK7, AK9, AKAP11, ALG10, ANAPC7, ANG, ANKRD18A, ANKRD26, ANKRD45, ANO3, ANO5, AP1S3, AP4S1, API5, ARHGAP5-AS1, ARL1, ARPC3, ARV1, ASCC3, ATF7, ATG4A, ATG5, ATM, ATP10D, ATP11B, ATP23, ATP5F1E, ATP6V1A, ATP6V1D, B2M, B9D1, BBOF1, BCCIP, BDH2, BEND6, BEX5, BLVRB, BMP7, BMP8B, BORA, BORCS8, BPNT1, BRAF, BRCA2, BRMS1L, BTN2A2, BTN3A2, BUB1, C12orf56, C12orf60, C1orf174, C1orf21, DEMA1, C2orf76, C3orf38, C4orf33, C6orf52, C6orf89, C8orf48, C8orf88, CADM2, CALCB, CALCRL, CALHM5, CAPS2, CBX3, CCDC148, CCDC15, CCDC150, CCDC18, CCDC181, CCDC66, CCDC82, CCN2, CCPG1, CD163L1, CD40, CD58, CD74, CDC23, CDC25C, CDK1, XTBD1, CDKN3, CDS2, CENPBD1P, CENPF, CENPN, CENPQ, CENPU, CENPW, CEP126, CEP128, CEP15, CEP162, CEP44, CEP55, CEP57L1, CEP63, CEP70, CFAP300, CFAP44, CFAP46, CFAP68, CFAP95, CFL2, CGREF1, CHAC2, CHM, CHML, CHN2, CHPT1, CHRNA5, CHST15, CIP2A, CISD2, CLDN10, CLGN, CLRN1, CMC2, CNIH4, CNOT7, CNOT9, COL11A1, COMMD3, COMMD4, COMMD8, COPS8, COQ3, COX16, CPNE8, CPS1, CPVL, CRB1, CREG1, CREM, CRIP1 (PMID 27188386)
- CRYZL1, CTXN3, CYB5B, CYB5R4, CYB5R5, CYP39A1, DCAF17, DCLRE1C, DCUN1D4, DENND4B, DHFR2, DLEU1, DLEU2, DLGAP5, DNAAF4, DNAI7, DNAJB4, DPH3, DRAM1, DTWD1, DUBR, DUSP16, DUSP5P1, DYNC2H1, DYRK3, DYRK4, EAF2, EEF1E1, EFEMP1, EGF, EGR1, EHD4, EIF4A2, ELL2, ELOC, ELOVL2, EMC2, EML6, EMSY, ENO3, ENPP4, ENPP5, ENY2, EPB41L2, ERI1, ESF1, ETFDH, EXOSC3, EXPH5, F13A1, FAM13A, FAM184A, FAM218A, FAM229B, FAM241A, FAM27E3, FAM76B, FANCI, FARSB, FBXO3, FBXO36, FDXR, FERRY3, FGF14-AS2, FGFR1OP2, FH, FHL1, FIGN, FKBP7, FMN1, FNDC3B, FOXP2, FPGT, FRS2, FSIP1, FZD6, GAS5, GASK1B, GCA, GCFC2, GEMIN2, GEMIN6, GFM2, GGH, GHET1, GIN1, GLDN, GLIPR1, GLRB, GLRX3, GLYATL1, GLYR1, GMNN, GON7, GOSR2, GPATCH2, GPR157, GPR176, GPR180, GPR19, GPR85, GPSM2, GRAMD1C, GRAMD2B, GRIA3, GSTM4, GTF2F2, H2AJ, H4C4, HAGLR, HAT1, HDAC8, HDAC9, HDDC2, HEATR3, HELLS, HERC5, HEYL, HIBCH, HIGD1A, HIKESHI, HLA-B, HLA-C, HLA-F, HLA-F-AS1, HLA-G, HMGN5, HMMR, HOXA-AS2, HOXB4, HOXD3, HOXD4, HPS3, HS6ST2, HSCB, HSPA4L, HTR7P1, IDH1-AS1, IFI6, IFT25, IFT56, IFT57, IFT70A, IFT70B, IFT80, IFTAP, IKBIP, IKZF2, IL13RA2, IL1RAP (PMID 27188386)
- IL1RAPL1, IMMP1L, IMPG1, INTS6, IQCK, IQGAP2, ISG15, ITGA2, ITGB3BP, ITIH5, ITM2A, ITPR1, JRKL, KATNAL2, KBTBD3, KBTBD8, KCNJ8, KCNS3, KERA, KIAA0825, KIAA1586, KIF6, KLF9, KLHL18, KLHL5, KRR1, KRT10-AS1, LACTB, LACTB2, LARP4, LARP6, LARP7, LAYN, LGALS1, LGALS8, LINC00305, LINC00597, LINC00960, LINC01088, LINC01549, LLPH, LONRF3, LOXL1-AS1, LPAR3, LPCAT2, LPXN, LRMDA, LRP2, LRRC28, LRRCC1, LSM4, LSM5, LYZL6, MAD2L1, MAGOH, MAGOHB, MAK, MAMDC2, MAMLD1, MAOA, MAP3K8, MAP9, MC4R, MCTP1, MCTP2, MCUB, MDFIC, MDH1B, MED21, MED7, MEIOC, METTL18, METTL26, MGARP, MICA, MICB, MICOS13, MIGA1, MIOS, MIPEP, MIR670HG, MKKS, MLF1, MLLT10, MNAT1, MNS1, MOCS2, MORN5, MPHOSPH6, MPP7, MPV17L, MREG, MRPL1, MRPL13, MRPL30, MRPL36, MRPL39, MRPL40, MRPL43, MRRF, MSANTD4, MSTN, MT1F, MT1X, MTERF4, MTFR2, MTHFD2L, MTMR6, MTPAP, MTRF1, MYBL1, N4BP2L2, NCEH1, NCR3LG1, NDRG3, NDST4, NDUFAF4, NDUFB3, NECTIN3, NEDD1, NEDD9, NEFH, NEGR1, NENF, NFE2L3, NFYA, NME1, NME5, NME7, NMNAT3, NMU, NPHP1, NPM3, NR3C1, NRGN, NRIP1, NTRK1, NUDCD1, NUDT6, NUDT7, NUP160, NUP62CL, NXPE3, NXT2, OLFML2A, ORMDL2, OSBPL3, OTOGL, OTULINL, PABPC5 (PMID 27188386)
- PANK2, PARPBP, PCGF5, PDE4D, PECR, PELO, PENK, PEX13, PEX2, PHF19, PIGF, PIGK, PIGN, PIH1D2, PLAC1, PLD5, PLEKHB1, PLEKHF2, PLEKHH2, PLGRKT, PLK4, PLS1, PLXDC1, PMEL, PNP, PNPLA4, POMP, POP5, POPDC1, PPA2, PPARGC1A, PPID, PPP1R14A, PPP1R1C, PPP4R4, PRADC1, PRELID3B, PRIM1, PRIM2, PRKCQ-AS1, PRKG1, PSMA2, PSMA3, PSMA5, PTCD2, PTER, PTGR1, PTPN4, PURPL, PUS7L, PWWP3B, RAB29, RAB38, RAB8B, RAC3, RAD18, RAD51B, RAD51C, RAD54B, RADX, RALGPS2, RANBP2, RAPGEF5, RARB, RASGEF1A, RBM11, RBM20, RBP7, RDM1, REEP3, RFC3, RFESD, RGS10, RLN1, RLN2, RMDN1, RMND1, RNASE4, RNASEH2C, RPA3, RPRD1A, RPS17P5, RPS27A, RPS27L, RPS28, RRM1, RRM2B, RTN4IP1, RYK, S100A4, S100B, S1PR5, SAMD13, SAR1B, SCLT1, SCML1, SCN1A, SCOC, SCPEP1, SCRN3, SDCCAG8, SDHAF3, SEC11C, SELENOW, SEMA3A, SENP8, SEPSECS, SEPTIN6, SERP1, SERPINA5, SERPINI1, SESN3, SETD9, SFR1, SGO2, SH3BGR, SIAE, SKA2, SKAP2, SLC16A10, SLC19A3, SLC25A30, SLC2A12, SLC2A13, SLC30A1, SLC38A6, SLC4A11, SLC5A12, SLC6A3, SLCO1A2, SLFN11, SLFN5, SLITRK4, SMARCA2, SMARCE1, SMIM30, SMIM8, SNRPD1, SOAT1, SOSTDC1, SP100, SPA17, SPAG6, SPATA17, SPATA22, SPATA24, SS18L2, ST8SIA4, STAC, STAG2 (PMID 27188386)
- STARD10, STEAP1B, STEAP2, STK17A, STK17B, STK26, STXBP5L, SUB1, SVIP, SYCE3, SYT14, TAF1A-AS1, TAP1, TATDN1, TCEAL9, TDRD7, TEX15, TEX30, TFEB, THBS1, THEM4, TIFA, TLCD4, TMCC3, TMED5, TMEM100, TMEM126B, TMEM138, TMEM205, TMEM68, TMEM74, TNC, TNNI3, TOM1L1, TOMM5, TPMT, TPRKB, TRAM1, TRAM1L1, TRAPPC13, TRD, TRDV3, TRHDE, TRHDE-AS1, TRNT1, TRPC3, TRPC4, TRUB1, TSEN15, TSPAN31, TSPO, TUBD1, TXNDC17, TXNDC9, UACA, UBE2N, UBL7-DT, UBXN2B, UGT8, UQCR10, USP45, USP53, UTRN, VDAC3, VEPH1, WASHC3, WDHD1, WDR89, WWOX, XCL1, XRCC4, TSLIG1, ZDHHC15, ZDHHC21, ZFAND4, ZMAT3, ZMYM6, ZNF112, ZNF141, ZNF204P, ZNF214, ZNF215, ZNF230, ZNF233, ZNF252P, ZNF286A, NOAZFP, ZNF365, ZNF37BP, ZNF385B, ZNF396, ZNF57, ZNF571, ZNF589, ZNF596, ZNF599, ZNF608, ZNF626, ZNF639, ZNF670, ZNF684, ZNF702P, ZNF763, ZNF781, ZNF823, ZNF829, ZSCAN12, ZSCAN16, ZSCAN5A (PMID 27188386)
- ACSM3, ACTA1, ADAMTS15, ADAMTS17, ADAMTS3, ADAMTS5, ADCYAP1, ADCYAP1R1, AJAP1, AKR1C1, AKR1C2, ALCAM, ALDH1A3, ALX1, AMER2, ANGPT1, ANGPT2, ANKRD1, ANXA2, ANXA2P2, APELA, ARHGAP18, ARID5B, ARSD, ASB9, ASCL1, ASS1, ATF3, ATOH7, AXIN2, BAG2, BAZ1A, BCHE, BCL11A, BHLHE40, BIRC3, BMP2, BMP4, BMP5, BMPR2, C11orf96, C14orf132, C3orf52, CA10, CA3, CACNA2D1, CADPS, CALCA, CASP8, CAV1, CCDC3, CCL2, CCM2L, CD9, CDH18, CDH6, CDH9, CDK5R1, CDK6, CDON, CEBPD, CERS3, CFAP20DC, CHL1, CHRM3, CHST9, CMTM1, CNRIP1, COL1A2, COL21A1, COL4A3, COL4A4, COL6A3, COL9A2, COLEC12, CORO2A, CPE, CRABP2, CRIPTO, CTHRC1, CXCL12, CXCL14, CXCL5, CXXC5, CYP1B1, CYTL1, DACT1, DCC, DEPDC7, DEPTOR, DISC1, DNAJC12, DNER, DOCK4, DOK6, DPY19L1, DSC2, DTNA, EBF1, EDNRA, EDNRB, EFNA1, EGFL6, EGFLAM, ELK3, EMP1, ENC1, EOGT, EPB41L5, ERBB3, ERP27, ERVMER61-1, ESRRG, ETNK1, ETS1, EYA4, FABP3, FABP7, FAM114A1, FAM13C, FAM162B, FAM181B, FAM89A, FANCB, FAS, FIBIN, FLT1, FLVCR2, FOXC1, FOXD3, GABRB2, GABRB3, GAD1, GAP43, GATA3, GFRA1, GLS, GMDS-DT, GNG11, GNGT1, GPD1L, GREM1, GRHL3, GRP, GUCA1A, HACD1, HAPLN1, HAS2, HDC, HK2 (PMID 26272509)
- HLA-DMA, HLA-DPA1, HNMT, HSD17B6, ICAM3, IER3, IFI16, IGF2, IL20RB, INSC, ISL1, ITGA8, ITGA9, JCAD, KANK4, KCTD12, KDR, KIT, KITLG, KLHL41, L1CAM, L1TD1, LAMA4, LDB2, LGALS3, LGR5, LHFPL6, LIN7A, LINC00458, LINC01128, LMF1, LMX1A, LPAR6, LRP4, LRRC4C, LRRN3, LRRTM1, LYN, LYPD1, LYSMD2, LZTS1, MAFB, MAN1A1, MAP1LC3C, MBNL3, MCC, MEF2C, MEOX1, MIA, MID1IP1, MIR22HG, MMP14, MMP16, MSX1, MUC15, MYCN, MYF6, MYOF, NABP1, NANOG, NANS, NAV3, NEAT1, NEBL, NEFL, NEFM, NFAT5, NGFR, NKD1, NME8, NMNAT2, NOG, NPR3, NPTX2, NPY, NQO1, NRG2, NRP2, NUDT4, OLFM1, OLFML3, ONECUT2, OPCML, OSBPL10, PAX3, PAX7, PCDH10, PCDH7, PCDH9, PCOLCE2, PDE2A, PDE3A, PDE4DIP, PDGFC, PDGFRA, PDLIM4, PDYN, PEG10, PFKP, PHLDA1, PHLDA2, PITX2, PKDCC, PKM, PLA2G2A, PLA2G4A, PLAAT1, PLAT, PLAU, PLOD2, POLR3G, POU4F1, PPP1R3B, PREX1, PRKCA, PRKCB, PRKCH, PROCR, PROX1, PRRG1, PTN, PYGL, RAB20, RAB31, RAB3C, RAB7B, RASL11B, RASL12, RBM43, RBMS3, RBP1, RELN, RFTN2, RGS5, RHOB, RHOBTB3, RIMS1, RND3, RPS24, RUNX1T1, S100A10, S100A11, S100A11P1, SAMD5, SAT1, SCN4B, SCRG1, SELENOP, SEMA3C, SEMA3E (PMID 26272509)
- SEMA5A, SERPINB9, SERTAD4, SEZ6, SFMBT2, SGK3, SHC1, SHOX2, SLC16A4, SLC18B1, SLC1A3, SLC2A3, SLC30A10, SLC39A8, SLC6A15, SLC7A11, SLCO4C1, SLCO6A1, SLFN12, SLIT1, SLIT2, SLITRK6, SNAI2, SNAP25, SNX24, SOX10, SOX8, SOX9, SP5, SPHK1, SPP1, SPX, STAT6, STC1, STEAP1, STIMATE-MUSTN1, STMN2, STRA6, SULT1C2, SV2C, SYT4, SYTL4, SYTL5, TAC1, TACSTD2, TAGLN, TES, TEX9, TFAP2A, TFAP2A-AS1, TFAP2B, TFAP2C, TFPI, TFPI2, TMC5, TMEFF2, TMEM144, TMEM64, TNFRSF11B, TNIK, TNN, TOX, TPD52L1, TRABD2B, TRIM14, TRIM9, TRNP1, TRPM3, TRPS1, TTC5, TWIST1, UBASH3B, UBE3D, UGT2B28, UNC80, USP43, VAMP8, VASH2, VAV3, VCAN, VEGFC, VGLL1, VGLL3, WNT4, WWTR1, ZFP42, ZHX2, ZIC1, ZNF703, ZNF750 (PMID 26272509)
- ACSL3, ALAS1, ANKMY2, CDKN2B, CDKN2D, CEP68, CYLD, DIPK1A, DUSP14, GLCE, GLRX, MAGT1, MAP1LC3B, MAP3K3, MKNK1, MLXIP, NOSIP, NPAT, NXF1, PRKD2, RAB40B, RGL1, SDF2, SNN, SNX2, TACC1, TAOK3, TUFT1, WDR47, ZNF277 (PMID 22083351)
- AKR1C3, CADM1, CCL20, EEF1A1, FERMT2, FGF18, IL1A, PALM2AKAP2, SLC1A1, SRPX (PMID 18769122)
- DMXL1, HEY1, HMCES, INPP5F, NEU1, POTEM, RAB11FIP1, TBC1D16, TPCN1, UGCG (PMID 33770205)
- ITGB3, MMP2, MYH9, MYLK, PLD1, PTPN1, SRC (PMID 26238599)
- BAK1, BAX, BBC3, BCL2L11, PMAIP1 (PMID 19509267)
- CDH1, CDKN1C, RARA (PMID 17417771)
- SLC5A5, TG, TPO (PMID 26751190)
- AR, TPI1 (PMID 17593366)
- ITGB1, PXN (PMID 19911379)
- ALB (PMID 25084468)
- BMF (PMID 21652541)
- CDKN1A (PMID 11126357)
- CDKN1B (PMID 17431121)
- CXCL8 (PMID 15300209)
- ERV3-1 (PMID 23847767)
- FASLG (PMID 17351739)
- FPGS (PMID 20072153)
- GATA1 (PMID 28963909)
- GRN (PMID 21454553)
- HHIP (PMID 19421011)
- SOD2 (PMID 16153448)
- TNFRSF10B (PMID 19643600)
- TNFSF10 (PMID 18025281)
- TNFSF9 (PMID 19759901)
- TSHR (PMID 25705225)
- TXNIP (PMID 17218635)

Vorinostat results in decreased expression of mRNA:
- AAK1, AASDHPPT, ABCA1, ABCA8, ACAD10, ACBD3, ACVR1B, ACVR2B, ADA2, ADCY1, ADCY2, ADCYAP1, ADGRB3, ADH1B, ADI1, ADM, ADRA2C, AFF4, AGAP1, AGFG1, AGGF1, AGO1, AGO2, AHSA2P, AHSG, AIMP1, AK4, AKAIN1, AKAP13, AKAP8L, AKIRIN2, AKT3, ALDH5A1, ALDH6A1, ALDOA, ALDOC, ALPK3, AMER2, AMFR, AMOTL2, AMPD3, ANKH, ANKRD11, ANKRD36B, ANKRD37, ANKRD42, ANP32B, ANPEP, APBA2, APOB, APOC1, APPL2, ARAP3, ARB2A, ARFGEF3, ARGLU1, ARHGEF10L, ARHGEF7, ARID4B, ARMCX4, ARMH4, ARSB, ARSD, ASAP1, ASGR1, ASNS, ASPM, ASTN1, ATAD2B, ATAT1, ATCAY, ATP11A, ATP13A3, ATP13A5, ATP8A2, ATRX, ATXN7L3B, AUTS2, AVEN, B3GALNT1, BACE1, BCOR, BDP1, BEND3, BGLAP, BHLHE40, BHLHE41, BICD1, BLCAP, BMPR2, BMS1P1, BNIP3, BOD1L1, BPTF, BRD10, BRD4, BRPF3, BRWD3, C1QTNF3, C5orf24, C8orf82, CACNA2D1, CACNB4, CACNG4, CADM3, CALB1, CAMK4, CAMSAP2, CAPRIN1, CARD8-AS1, CASC3, CASKIN1, CBL, CBLB, CBX5, CC2D2A, CCAR1, CCDC149, CCDC186, CCND2, CCNI, CCNK, CCNT1, CD200, CD46, CD93, CDC20B, CDC27, CDC42BPA, CDC42EP4, CDCA2, CDK14, CDK3, CDKN1C, CELF3, CELF4, CELF6, CEP350, CEP89, CERS2, CFAP96, CHD2, CHD4, CHRNA3, CIBAR1, CIRBP, CLCN3, CLIP1, CLK4, CMIP (PMID 27188386)
- CMTM4, CNPY2, CNTNAP2, CNTNAP5, COA1, COL22A1, COPG2IT1, CORO2B, COX15, COX19, CPNE3, CRCP, CRTC3, CSNK1E, CTIF, CUX1, CYFIP1, CYP26A1, CYP27C1, CYTH2, DAPK1, DCAF7, DCBLD2, DCHS1, DCLK1, DDAH2, DDC, DDX39B, DDX3X, DDX42, DDX6, DENND11, DHCR24, DHCR7, DHX36, DHX9, DICER1-AS1, DIDO1, DIO1, DIP2C, DLG1, DLG4, DLGAP4, DMAC2L, DMD, DNAJB12, DNAJC18, DNAJC22, DNHD1, DNMT3A, DOCK11, DOK6, DST, DTX3L, DUSP4, DYNC1H1, EBF2, EEA1, EFCAB14, EGLN1, EGLN3, EHBP1, EHMT1, EIF1, EIF4G1, ELFN2, ELMO1, EMC1, EMC3, ENC1, EP400, EPB41, EPB41L1, EPB41L5, EPC2, EPRS1, EPS15L1, ERAP1, ERBB2, ERBB4, ESCO1, ETV5, ETV6, EVI5, EWSR1, FABP3, FABP6, FADS2, FAF2, FAM169A, FAM20C, FAM222B, FAM3C, FANCM, FASN, FBN3, FBXL20, FBXO42, FBXO7, FBXW4, FDFT1, FGD1, FGF11, FGF18, FGFBP3, FGFR2, FGFR3, FKBP10, FMNL2, FNBP1, FNBP4, FRMD4A, FSD1L, FUT8-AS1, G2E3, G3BP1, G6PD, GABRB3, GAL, GAPVD1, GAREM1, GARNL3, GBE1, GCAT, GDI1, GJA4, GJC1, GLG1, GLT1D1, GNAS, GNB1, GOLGA8A, GON4L, GPC1, GPC2, GPI, GPR135, GPR27, GPX7, GREM2, GRIN3A, GRK3, GRM1, GSE1, GTF2A1, GTF2I, GTF2IRD2, GUSBP1, GUSBP4, GXYLT1 (PMID 27188386)
- H2AC6, H2BC21, H3C6, HACD2, HBP1, HCG11, HDAC7, HEATR1, HECTD1, HECW2, HERC1, HGD, HGSNAT, HIC2, HIF3A, HIPK2, HK2, HMBOX1, HMGCS1, HNRNPA0, HNRNPD, HNRNPUL2, HS3ST1, HS3ST5, HSP90AB1, HTATSF1, HTR2C, HYI, IDS, IER5L, IGDCC4, IGFBP5, IGLON5, IGSF1, IL17D, ILF3, ILRUN, INA, ING5, INSIG1, INTS7, IQGAP1, IRAK1, IRF2BP2, IRF2BPL, IRX2, ITPRIPL2, ITSN2, JMY, JUN, JUND, KALRN, KANSL1-AS1, KAT6B, KBTBD2, KCND2, KCND3, KCNJ2, KCTD15, KCTD7, KDELR1, KDM2A, KDM2B, KDM4A, KDM4B, KDM6A, KDM6B, KIAA1549, KIAA1549L, KIAA1958, KIF1A, KIF3A, KLB, KLF11, KLF12, KLF6, KLHDC10, KLHL1, KLHL24, KLHL28, KLHL35, KLHL42, KMT2A, KMT2C, KMT5B, KNL1, KRT222, KRTAP5-AS1, LARP1B, LARS1, LCORL, LDLR, LGALS3BP, LHX9, LINC00265, LINC00645, LINC01004, LINC01102, LINC01503, LIPG, LMO1, LMO2, LNPEP, LONRF2, LPAR2, LPCAT4, LPGAT1, LPL, LRP6, LRP8, LRRC10B, LRRC37A16P, LRRC37A4P, LRRC7, LRRC75B, LRRC8A, LRRFIP1, LRRTM1, LSM11, LSM14B, LSS, LTBR, LTN1, LUC7L, LZTS1, MAB21L1, MACROH2A1, MAFF, MAGEL2, MAGI3, MALAT1, MAN2A2, MAP1B, MAP3K12, MAP3K2, MAP3K3, MAP4, MAP4K4, MAP4K5, MAP6, MAPKAPK2, MARCHF6, MARCKSL1, MARS1, MARVELD1, MBP, MCHR1, MDM2, MDM4, MED1 (PMID 27188386)
- MED13, MED13L, MED16, MEF2A, MESP1, MEX3A, MFHAS1, MIDN, MIR210HG, MIS18BP1, MKNK2, MLC1, MMP16, MN1, MOB1A, MOXD1, MRPS5, MSI2, MSL1, MSMO1, MTA2, MTAP, MTCL3, MTHFD1, MTHFD1L, MTUS1, MVB12B, MXD1, MXD4, MYH10, MYO10, MYO5A, MYT1, NAA16, NACA, NACAD, NALCN, NAMPT, NANOG, NANOS1, NASP, NAV2, NBN, NBPF10, NCAM1, NCOA1, NCOA2, NCS1, NDRG1, NDST3, NDUFB4, NEK1, NF1, NFAT5, NFATC4, NHLRC2, NIPBL, NIPSNAP1, NKAIN1, NKAPD1, NKD1, NKTR, NLGN3, NOL3, NORAD, NPDC1, NPRL3, NR2C2, NRN1, NRXN2, NSMAF, NTNG1, NTRK2, NUB1, NUMA1, NYAP1, NYNRIN, OBSL1, OCIAD1, OLFM1, OLIG1, OLIG2, OLMALINC, ONECUT2, OPCML, OSBPL8, OTUD4, P4HA1, P4HTM, PAFAH1B1, PALLD, PARP16, PATZ1, PAX3, PC, PCBP2, PCDHB14, PCDHB16, PCDHB2, PCDHB4, PCDHB6, PCGF2, PCM1, PCMTD1, PCMTD2, PCNP, PCYT2, PDE4C, PDGFA, PDIA3, PDK1, PER2, PER3, PFKFB3, PFKFB4, PGK1, PHACTR2, PHF1, PHF21A, PHF6, PHOX2B, PIAS3, PIP4K2A, PLA2G3, PLAGL1, PLCB4, PLEKHA2, PLEKHA5, PLEKHA6, PLEKHM2, PLG, PLOD1, PLPP5, PLPPR3, PLXNA4, PMEPA1, PMF1, PNISR, PNPLA3, PNRC1, POFUT4, PON2, POU2F2, POU4F2, PPFIA1, PPFIA4, PPFIBP1, PPOX, PPP1R3E, PPP2R2C (PMID 27188386)
- PPP2R2D, PRDM2, PRDX3, PREX1, PRIMA1, PRKACB, PRPF6, PRPSAP1, PRR14L, PRR36, PRRC2B, PRRC2C, PRRG3, PRUNE2, PSD2, PSMD6, PSME4, PTBP3, PTEN, PTOV1, PTPN12, PTPN5, PTPRA, PTPRD, PTPRM, PTPRS, PYGO1, QSER1, R3HDM2, RAB11FIP3, RAB2A, RAB3B, RAB6A, RABEP2, RABGAP1L, RABL6, RAD23A, RALGDS, RAP1GAP2, RASIP1, RASSF8, RBAK, RBFOX2, RBM25, RBM26, RBM8A, RBPMS2, REC8, RESF1, REST, RET, RFX1, RFX7, RGMB, RHOBTB3, RHOU, RIMKLB, RNF32-DT, RNF44, RORA, RPL37, RSBN1, RSPH9, RTTN, RUNX1T1, RUSC1-AS1, RYR2, SARS1, SBK1, SCAPER, SCD, SCG3, SCML4, SCYL2, SECISBP2L, SEMA3B, SEMA3F, SEMA4C, SEMA6A, SEMA6D, SEPTIN3, SEPTIN8, SERPINE2, SETD2, SEZ6L, SFSWAP, SHANK2, SHANK3, SHD, SHISA5, SHOX, SHOX2, SIK1, SIKE1, SIRPA, SKIC8, SLAIN2, SLC1A4, SLC22A15, SLC22A5, SLC25A36, SLC26A6, SLC27A3, SLC2A1, SLC2A10, SLC30A7, SLC35D2, SLC35E2A, SLC38A1, SLC38A11, SLC4A7, SLC5A3, SLC6A6, SLC9B2, SLITRK1, SMAD4, SMAD7, SMARCA4, SMCHD1, SMG7, SMOC2, SMURF2, SNORA28, SNRPN, SNX9, SON, SOS1, SOS2, SOX11, SOX4, SOX8, SP4, SPAG9, SPEN, SPIN1, SPRY2, SPTBN1, SQLE, SRCIN1, SREBF2, SRRM1, SRRM2, SRRM4, SSBP1, SSRP1, ST6GAL1, STAG3L1, STC1, STC2, STK38 (PMID 27188386)
- STX2, STXBP1, STYX, SUPT16H, SYNE2, SYNGR3, SZRD1, TADA2A, TANC2, TAOK1, TAX1BP3, TBC1D24, TBL1X, FYRD1, TCF3, TEAD1, TEF, TENM3, TEPSIN, TERF1, TET2, TET3, TEX10, TF, TH, THADA, THBS2, THRA, THRAP3, TLCD3A, TLE1, TLE4, TLK2, TLNRD1, TMCC1, TMEFF2, TMEM106B, TMEM163, TMEM33, TMEM39B, TMTC3, TNFRSF25, TNIP1, TNRC6B, TOB2, TOP1, TP53BP1, TPM4, TPR, TRAF3IP2-AS1, TRDMT1, TRERF1, TRIM59, TRIM73, TRIM8, TRIR, TSHZ3, TTBK2, TTC3, TTC9B, TUBB2A, TULP4, TXNRD3, U2SURP, UBA6, UBE2K, UBE2Z, UBN1, UBN2, UBXN4, UGCG, UGT3A1, UHMK1, UNK, USO1, USP10, USP11, USP12, USP34, USP36, VAPB, VEGFA, VIM, VLDLR, VPS35, VPS52, WASF2, WASL, WDFY3, WDR27, WDR59, WNK1, WNT3, WSB1, YLPM1, YPEL1, YPEL4, YTHDC1, ZBED3, ZBTB10, ZBTB3, ZBTB38, ZBTB40, ZBTB46, ZC3H11A, ZDHHC8BP, ZFHX4, ZFR, ZFTA, ZIC2, ZMIZ1, ZMYM5, ZNF160, ZNF175, ZNF219, ZNF254, ZNF318, ZNF423, ZNF428, ZNF467, ZNF480, ZNF566, ZNF579, ZNF618, ZNF638, ZNF652, ZNF660, ZNF704, ZNF713, ZNF74, ZNF770, ZNF780B, ZNF800, ZNF805, ZNF814, ZNRF1, ZSCAN23 (PMID 27188386)
- ABTB3, ADGRL3, AGBL1, ALDH2, AOAH, ARHGEF4, ARNT2, ATP8B4, C6orf141, CA4, CAPN6, CCKBR, CLGN, CNKSR2, DACT3-AS1, DENND1A, DIPK2A, DLK1, DLL1, EPHA4, EPHB2, F2RL2, FAM107A, FAM149A, FBN1, FBXO16, FEZF2, FGF9, FGFR1, FHOD3, FMN2, FOSL2, FRY, FRZB, FYB2, FZD2, FZD5, GAS7, GCNT1, GPC3, GPRC5B, GRIA1, GRM3, GSAP, HDLBP, HES5, HIVEP2, ANOS1, KIF13A, KIF26A, LRIG1, LRP2, LRRC3B, LRRC55, LTBP3, MAPK12, ME3, MEIOC, MIAT, NAV1, NCALD, NEIL1, NELL2, NES, NIN, NKAIN3, NKAIN4, NPY2R, NR2E1, NRG1, NRXN3, OPRK1, OVOS2P, PDE10A, PLXNC1, PON1, POU3F1, PRDM16, PRDM16-DT, PROK2, PRR5L, PRSS23, PTPRN2, PXK, PYROXD2, RASA2, RASSF10, RBM47, RFPL2, RGMA, RIBC1, RNF130, RSPO2, RTN1, RYR3, SALL3, SFRP1, SHISAL1, SIX3, SLC2A12, SLC6A8, SMAD2, SMOC1, SNX25, SOCS3, SOX1, SOX2, SOX2-OT, SOX6, SP8, SPRY1, STAT5B, STK32A, SUSD6, TBC1D30, TESMIN, TIMP3, TMEM178A, TMEM74, TPD52, TSPAN5, TTYH1, TYRO3, URGCP, USP49, WDFY1, XYLT1, YPEL2, ZNF385B, ZNF483 (PMID 26272509)
- ADNP, AKAP8, ATF1, BANP, BCL3, BCLAF1, CEBPG, CHTOP, COQ7, CTDSP1, DDX17, EXOSC10, EXOSC4, FAIM, GABPB1, GMEB2, GTF3C2, GTPBP4, HNRNPR, KAT5, LMNB1, LUC7L2, MBD3, MEPCE, METTL18, NFIC, NUP62, PAGR1, PCBP1, PCNT, PEF1, PPP1R8, PUS1, RBM22, RBM39, RBM5, RRS1, SENP6, SEPHS1, SMAGP, SREK1, SRSF7, STAG1, SYNCRIP, TCERG1, TLK1, TMED1, TMEM268, TMPO, U2AF2, UBTF, UNC50, YARS2, ZBTB1, ZCCHC10, ZFP64, ZMYND8, ZNF692 (PMID 22083351)
- ADCY7, ADRB2, AHNAK2, AKR1C3, ATF5, CCL20, CYP1B1, ENO2, EPAS1, GM2A, GSN, GUCY1B1, HPSE, KCNS3, LMCD1, MAN1A1, MBNL3, NEDD9, PHF11, PITPNC1, PROCR, RABAC1, RYR1, SCPEP1, SERPINF1, STOM, TMEM258, TRIM22, UBE2L6, UGT1A10, UGT1A8, ZNF518A (PMID 18769122)
- AP5S1, BNIP1, GPR183, INO80D, JADE2, RWDD3 (PMID 33770205)
- AR, CCND1, KLK2, KLK3, NEDD4L (PMID 17218635)
- ANXA3, HSP27, RCN1 (PMID 17593366)
- BCL2, BCL2L1 (PMID 19509267)
- CYP1A1, PTGS2 (PMID 39580082)
- DHFR, TYMS (PMID 20072153)
- HDAC1, TLR2 (PMID 28963909)
- MMP9, RND3 (PMID 26238599)
- CXCR4 (PMID 20145270)
- ESR1 (PMID 18342836)
- MYC (PMID 24930440)
- PTCH1 (PMID 19421011)

Vorinostat results in decreased expression of protein:
- ADA, ARHGDIB, CAPG, CHMP4B, FAH, GMFB, HSP90AA1, HSP90AB1, HSPA8, HSPA9, HSPD1, LASP1, LDHB, LTA4H, NUDT5, PARK7, PEBP1, PSMB1, RANBP1, RCN2, RPL12, RPSA, RRAS, S100A9, SCRN1, SET, STMN1, STRAP, TRAP1, TXN, UBE2I, UQCRC2, VAT1, YWHAE (PMID 20543569)
- ADI1, ANXA3, CNBP, GSTP1, HSP27, HSP90B1, HSPA4, HSPB1, IL18, PSMB2, PSMB4, PTGES3, RAB11B, RCN1, UFC1 (PMID 17593366)
- CXCL8, HIF1A, IL6, MMP2, MMP9, VEGFA (PMID 19509267)
- BCL2, BCL2A1, BCL2L1, BIRC3, CFLAR (PMID 15897598)
- CCND1, MAP2K1, MAPK1, MAPK3, RAF1 (PMID 12893773)
- HDAC2, HDAC3, HDAC7, MTOR (PMID 18850582)
- AKT1, BIRC5, XIAP (PMID 16144943)
- AR, ERBB2, KLK3 (PMID 17218635)
- MYB, MYBL2, MYC (PMID 10597302)
- RAD50, XRCC5, XRCC6 (PMID 16928817)
- CCNA2, CDK1 (PMID 19875160)
- HDAC1, TLR2 (PMID 28963909)
- BRCA1 (PMID 21854619)
- CCNB1 (PMID 17417771)
- CDK4 (PMID 19440035)
- CXCR4 (PMID 20145270)
- EZH2 (PMID 21114963)
- PRKDC (PMID 20531243)
- RAD51 (PMID 20646843)
- TYMS (PMID 17172411)

Vorinostat results in increased expression of protein:
- ACP1, ACTA2, ADK, ANXA6, ANXA7, ATG7, BID, CALR, CBX3, CBX5, CLIC4, CTSD, DNAJB11, ENO1, FBP1, HSP90AB2P, MAPK1, PDCD5, PPIA, PRDX4, PRDX5, PRDX6, SDHA, STIP1, TALDO1, TRAPPC3, TRAPPC4, TUSC2, TXNDC12, TXNL1, VCP (PMID 20543569)
- AR, BLVRB, CNPY2, COX5B, ECH1, EIF5A, ETFA, HPCAL1, IDH3A, NDUFS8, NQO2, OAT, PMVK, PRDX1, PRDX3, RHOA, TPI1, TPMT, TXN, TXNDC17, UQCRC2 (PMID 17593366)
- BBC3, PMAIP1, TIMP2, TNFRSF10A, TNFRSF10B (PMID 19509267)
- CDKN1C, CDKN2B, CDKN2D (PMID 22083351)
- FAS, FASLG, TP53 (PMID 17351739)
- BAK1, BCL2L11 (PMID 16144943)
- BAX, RB1 (PMID 15897598)
- CDKN1A, JUN (PMID 10597302)
- ITGB1, PXN (PMID 19911379)
- ALOX15 (PMID 15574791)
- BAD (PMID 19875160)
- BECN1 (PMID 17881280)
- BMF (PMID 21652541)
- CDKN1B (PMID 12446442)
- GATA1 (PMID 28963909)
- GRN (PMID 21454553)
- H2AX (PMID 22923501)
- SOD2 (PMID 16153448)
- TNFSF10 (PMID 17410615)
- TXNIP (PMID 25812606)

Vorinostat affects the expression of mRNA:
- CROT, DTNA, ELOA, ESCO2, FAM135A, ITPRID2, PHKB, PHLDB2, SEL1L, TAF9B, UBE2B (PMID 27188386)

Vorinostat results in decreased phosphorylation of protein:
- CHUK, IKBKB, NFKBIA (PMID 17681667)
- AKT1, MTOR (PMID 20543569)
- EGFR, JUN (PMID 20531243)
- RB1 (PMID 14707268)
- RPS6 (PMID 18850582)

Vorinostat results in increased activity of protein:
- AR, TP53 (PMID 30818834)
- CASP8, CASP9 (PMID 15173093)
- CASP10 (PMID 30958996)
- CASP3 (PMID 10597302)
- CYP1A1 (PMID 15713371)
- H2AX (PMID 20460513)

Vorinostat results in increased cleavage of protein:
- CASP2, CASP3, CASP7, CASP8, CASP9, PARP1 (PMID 15897598)
- BID (PMID 11535817)
- MAP1LC3B (PMID 17881280)

Vorinostat results in decreased activity of protein:
- HDAC1, HDAC3, HDAC6 (PMID 15930892)
- CYP1A1 (PMID 39580082)
- IKBKG (PMID 19509267)
- NFE2L2 (PMID 30818834)

Vorinostat results in decreased expression of protein mutant form:
- ABL1, BCR (PMID 12446442)
- PML, RARA (PMID 27189198)
- CDKN1A (PMID 20421217)

Vorinostat results in increased phosphorylation of protein:
- ATM (PMID 20679231)
- EIF2A (PMID 19280190)
- EIF2AK3 (PMID 20962572)
- H2AX (PMID 20531243)
- JUN (PMID 10597302)

Vorinostat results in increased expression of protein modified form:
- CFLAR (PMID 17351739)
- H2AX (PMID 20679231)
- MAP1LC3B (PMID 20962572)

Vorinostat results in decreased secretion of protein:
- MMP2, MMP9, VEGFA (PMID 20421217)

Vorinostat results in decreased expression of mRNA mutant form:
- ABL1, BCR (PMID 12446442)

Vorinostat affects the activity of protein:
- BAK1, BAX (PMID 21652541)

Vorinostat results in increased expression of protein alternative form:
- BCL2L1, BCL2L11 (PMID 17351739)

Vorinostat affects the localization of protein:
- CDKN1A (PMID 17200334)
- RELA (PMID 15300209)

Vorinostat affects the localization of protein modified form:
- CDKN1A (PMID 17200334)
- MAP1LC3B (PMID 20543569)

Vorinostat results in decreased expression of protein modified form:
- CFLAR (PMID 17351739)
- MTOR (PMID 18850582)

Vorinostat results in increased acetylation of protein:
- H3-4 (PMID 17431121)
- TP53 (PMID 19084294)

Vorinostat results in decreased susceptibility to protein:
- IL1B, TNF (PMID 16377638)

Vorinostat results in decreased expression of protein alternative form:
- BCL2L1 (PMID 17351739)

Vorinostat results in increased expression of mRNA alternative form:
- BCL2L1 (PMID 17351739)

Vorinostat affects the expression of protein:
- BIRC5 (PMID 20846458)

Vorinostat results in decreased expression of:
- CCNE1 (PMID 23686769)

Vorinostat results in increased degradation of protein:
- ESR1 (PMID 18342836)

Vorinostat results in increased susceptibility to protein:
- TNFSF10 (PMID 19509267)

Interactions in context:
- [NOG protein co-treated with Vorinostat co-treated with dorsomorphin co-treated with 4-(5-benzo(1,3)dioxol-5-yl-4-pyridin-2-yl-1H-imidazol-2-yl)benzamide] results in increased expression of ABAT mRNA (PMID 27188386)
- [Vorinostat co-treated with Isotretinoin] results in increased expression of ABCB1 mRNA (PMID 18769122)
- [Dasatinib co-treated with Vorinostat] results in decreased expression of ABL1 protein mutant form (PMID 17020995)
- [Dasatinib co-treated with Vorinostat] results in decreased phosphorylation of ABL1 protein mutant form (PMID 17020995)
- [tozasertib co-treated with Vorinostat] results in decreased activity of ABL1 protein mutant form (PMID 18829489)
- [Vorinostat co-treated with Imatinib Mesylate] results in decreased expression of ABL1 protein mutant form (PMID 12446442)
- [Vorinostat co-treated with Imatinib Mesylate] results in decreased phosphorylation of ABL1 protein mutant form (PMID 12446442)
- [NOG protein co-treated with Vorinostat co-treated with dorsomorphin co-treated with 4-(5-benzo(1,3)dioxol-5-yl-4-pyridin-2-yl-1H-imidazol-2-yl)benzamide] results in decreased expression of ABTB3 mRNA (PMID 27188386)
- [NOG protein co-treated with Vorinostat co-treated with dorsomorphin co-treated with 4-(5-benzo(1,3)dioxol-5-yl-4-pyridin-2-yl-1H-imidazol-2-yl)benzamide] results in decreased expression of ACKR1 mRNA (PMID 27188386)
- [NOG protein co-treated with Vorinostat co-treated with dorsomorphin co-treated with 4-(5-benzo(1,3)dioxol-5-yl-4-pyridin-2-yl-1H-imidazol-2-yl)benzamide] results in increased expression of ACSF2 mRNA (PMID 27188386)
- [NOG protein co-treated with Vorinostat co-treated with dorsomorphin co-treated with 4-(5-benzo(1,3)dioxol-5-yl-4-pyridin-2-yl-1H-imidazol-2-yl)benzamide] results in increased expression of ACSM3 mRNA (PMID 27188386)
- [NOG protein co-treated with Vorinostat co-treated with dorsomorphin co-treated with 4-(5-benzo(1,3)dioxol-5-yl-4-pyridin-2-yl-1H-imidazol-2-yl)benzamide] results in increased expression of ACTA1 mRNA (PMID 27188386)
- [NOG protein co-treated with Vorinostat co-treated with dorsomorphin co-treated with 4-(5-benzo(1,3)dioxol-5-yl-4-pyridin-2-yl-1H-imidazol-2-yl)benzamide] results in increased expression of ADAMTS15 mRNA (PMID 27188386)
- [NOG protein co-treated with Vorinostat co-treated with dorsomorphin co-treated with 4-(5-benzo(1,3)dioxol-5-yl-4-pyridin-2-yl-1H-imidazol-2-yl)benzamide] results in increased expression of ADAMTS17 mRNA (PMID 27188386)
- [NOG protein co-treated with Vorinostat co-treated with dorsomorphin co-treated with 4-(5-benzo(1,3)dioxol-5-yl-4-pyridin-2-yl-1H-imidazol-2-yl)benzamide] results in increased expression of ADAMTS19 mRNA (PMID 27188386)
- [NOG protein co-treated with Vorinostat co-treated with dorsomorphin co-treated with 4-(5-benzo(1,3)dioxol-5-yl-4-pyridin-2-yl-1H-imidazol-2-yl)benzamide] results in increased expression of ADAMTS3 mRNA (PMID 27188386)
- [NOG protein co-treated with Vorinostat co-treated with dorsomorphin co-treated with 4-(5-benzo(1,3)dioxol-5-yl-4-pyridin-2-yl-1H-imidazol-2-yl)benzamide] results in decreased expression of ADAMTS9 mRNA (PMID 27188386)
- [NOG protein co-treated with Vorinostat co-treated with dorsomorphin co-treated with 4-(5-benzo(1,3)dioxol-5-yl-4-pyridin-2-yl-1H-imidazol-2-yl)benzamide] results in increased expression of ADCYAP1 mRNA (PMID 27188386)
- [NOG protein co-treated with Vorinostat co-treated with dorsomorphin co-treated with 4-(5-benzo(1,3)dioxol-5-yl-4-pyridin-2-yl-1H-imidazol-2-yl)benzamide] results in increased expression of ADCYAP1R1 mRNA (PMID 27188386)
- [NOG protein co-treated with Vorinostat co-treated with dorsomorphin co-treated with 4-(5-benzo(1,3)dioxol-5-yl-4-pyridin-2-yl-1H-imidazol-2-yl)benzamide] results in decreased expression of ADD2 mRNA (PMID 27188386)
- [NOG protein co-treated with Vorinostat co-treated with dorsomorphin co-treated with 4-(5-benzo(1,3)dioxol-5-yl-4-pyridin-2-yl-1H-imidazol-2-yl)benzamide] results in decreased expression of ADGRL3 mRNA (PMID 27188386)
- [NOG protein co-treated with Vorinostat co-treated with dorsomorphin co-treated with 4-(5-benzo(1,3)dioxol-5-yl-4-pyridin-2-yl-1H-imidazol-2-yl)benzamide] results in decreased expression of AGBL1 mRNA (PMID 27188386)
- [Decitabine co-treated with Vorinostat] affects the expression of AGRN mRNA (PMID 17330099)
- [Bortezomib co-treated with Vorinostat] affects the localization of AIFM1 protein (PMID 12893773)
- [perifosine co-treated with Vorinostat] results in increased secretion of AIFM1 protein (PMID 15781658)
- [Vorinostat co-treated with trichostatin A] affects the localization of AIFM1 protein (PMID 16026644)
- [NOG protein co-treated with Vorinostat co-treated with dorsomorphin co-treated with 4-(5-benzo(1,3)dioxol-5-yl-4-pyridin-2-yl-1H-imidazol-2-yl)benzamide] results in increased expression of AJAP1 mRNA (PMID 27188386)
- [NOG protein co-treated with Vorinostat co-treated with dorsomorphin co-treated with 4-(5-benzo(1,3)dioxol-5-yl-4-pyridin-2-yl-1H-imidazol-2-yl)benzamide] results in increased expression of AK9 mRNA (PMID 27188386)
- [NOG protein co-treated with Vorinostat co-treated with dorsomorphin co-treated with 4-(5-benzo(1,3)dioxol-5-yl-4-pyridin-2-yl-1H-imidazol-2-yl)benzamide] results in increased expression of AKR1C1 mRNA (PMID 27188386)
